MNXR182775: TrnRxn_cpd30664

Reaction: sodium octanoate (MNXM161114) [side 1] = sodium octanoate (MNXM161114) [side 2]
Mass and charge balanced. Transport between compartments.
Compounds:
- sodium octanoate (MNXM161114; chebi:132100), C8H15NaO2, charge 0, SMILES CCCCCCCC(=O)[O-].[Na+]

The same reaction in each source database:
- ModelSEED rxn39168 (TrnRxn_cpd30664): Sodium octanoate [inside] = Sodium octanoate [outside]
